Organism: Shewanella baltica (strain OS195)

Sub-pathway: protein N(6)-(lipoyl)lysine from octanoyl-[acyl-carrier-protein]
Step 1 of 2: Octanoyltransferase, gene lipB (Sbal195_3459), UniProt A9L013, EC 2.3.1.181
  octanoyl-[ACP] + L-lysyl-[protein] = N(6)-octanoyl-L-lysyl-[protein] + holo-[ACP] + H(+) [RHEA:17665]
  Location: Cytoplasm
  Evidence for the pathway: by sequence model
Step 2 of 2: Lipoyl synthase, gene lipA (Sbal195_3460), UniProt A9L014, EC 2.8.1.8
  [[Fe-S] cluster scaffold protein carrying a second [4Fe-4S](2+) cluster] + N(6)-octanoyl-L-lysyl-[protein] + 2 oxidized [2Fe-2S]-[ferredoxin] + 2 S-adenosyl-L-methionine + 4 H(+) = [[Fe-S] cluster scaffold protein] + N(6)-[(R)-dihydrolipoyl]-L-lysyl-[protein] + 4 Fe(3+) + 2 hydrogen sulfide + 2 5'-deoxyadenosine + 2 L-methionine + 2 reduced [2Fe-2S]-[ferredoxin] [RHEA:16585]
  Cofactors: [4Fe-4S] cluster
  Location: Cytoplasm
  Evidence for the pathway: by sequence model

Pathway: protein lipoylation via endogenous pathway (protein modification) in Shewanella baltica (strain OS195).
